Relations of Homo sapiens POU2F1 in PhosphoSitePlus, through Pathway Commons

POU2F1 has its phosphorylation controlled by PRKAA1 [PMID 18669648, 18691976, 20068231, 20097925, 21406692, 21712546 and 8 more]; PRKAB1 [PMID 18669648, 18691976, 20068231, 20097925, 21406692, 21712546 and 8 more]; PRKDC [PMID 17213819].